Organism: Homo sapiens

Steps (the source gives no order; links and order are inferred where one step's product is used by another):

1.
Inputs: DAG
Outputs: arachidonic acid
Catalyst: phosphatidylinositol phospholipase c, pi-plc (PLCB1) {active}
Followed by: step 16, step 17, step 25, step 3

2.
Inputs: phospholipid
Outputs: arachidonic acid
Catalyst: PLA2 (PLA2G1B) {active}
Followed by: step 16, step 17, step 25, step 3

3.
Inputs: arachidonic acid
Outputs: prostaglandin h2
Catalyst: PGH2 synthase
Inhibitors (-): NSAIDs
Where:
  PGH2 synthase = complex of COX, peroxidase (MPO)
  COX = any of prostaglandin g/h synthase (PTGS1), COX2
Followed by: step 4, step 11, step 13, step 15

4.
Inputs: prostaglandin h2
Outputs: prepidil (tn)
Catalyst: PGE synthase (PTGES)
Followed by: step 7, step 5, step 8, step 9, step 10

5.
Inputs: prepidil (tn)
Outputs: Prostaglandin F2
Followed by: step 6

6. Complex assembly
Inputs: FPR (PTGFR) + Prostaglandin F2
Outputs: Prostaglandin F2/FPR
Where:
  Prostaglandin F2/FPR = complex of FPR (PTGFR), Prostaglandin F2
Followed by: smooth muscle contraction

7. Complex assembly
Inputs: EP3R (PTGER3) + prepidil (tn)
Outputs: Prostaglandin E2/EP3R
Where:
  Prostaglandin E2/EP3R = complex of prepidil (tn), EP3R (PTGER3)
Followed by: fever, vasodilation, sensory perception of pain

8. Complex assembly
Inputs: prepidil (tn) + EP2R (PTGER2)
Outputs: Prostaglandin E2/EP2R
Where:
  Prostaglandin E2/EP2R = complex of EP2R (PTGER2), prepidil (tn)
Followed by: fever, vasodilation, sensory perception of pain

9. Complex assembly
Inputs: EP1R (PTGER1) + prepidil (tn)
Outputs: Prostaglandin E2/EP1R
Where:
  Prostaglandin E2/EP1R = complex of EP1R (PTGER1), prepidil (tn)
Followed by: fever, vasodilation, sensory perception of pain

10. Complex assembly
Inputs: EP4R (PTGER4) + prepidil (tn)
Outputs: Prostaglandin E2/EP4R
Where:
  Prostaglandin E2/EP4R = complex of EP4R (PTGER4), prepidil (tn)
Followed by: fever, vasodilation, sensory perception of pain

11.
Inputs: prostaglandin h2
Outputs: Thromboxanes
Catalyst: (5z,13e)-(15s)-9alpha,11alpha-epidioxy-15-hydroxyprosta-5,13-dienoate thromboxane-a2-isomerase (TBXAS1)
Followed by: step 12

12. Complex assembly
Inputs: TB R (TBXA2R) + Thromboxanes
Outputs: Thromboxanes/TB R
Where:
  Thromboxanes/TB R = complex of Thromboxanes, TB R (TBXA2R)
Followed by: vasoconstriction, blood coagulation

13.
Inputs: prostaglandin h2
Outputs: prostacyclin
Catalyst: pgi2 synthase (PTGIS)
Followed by: step 14

14. Complex assembly
Inputs: IP R (PTGIR) + prostacyclin
Outputs: PGI2/IP R
Where:
  PGI2/IP R = complex of IP R (PTGIR), prostacyclin
Followed by: vasoconstriction, blood coagulation

15.
Inputs: prostaglandin h2
Outputs: (5z,13e)-(15s)-9alpha,15-dihydroxy-11-oxoprosta-5,13-dienoate
Catalyst: PGD synthase (HPGDS)

16.
Inputs: arachidonic acid
Outputs: HPETEs
Catalyst: FLAP (ALOX5AP)
Followed by: step 18

17.
Inputs: arachidonic acid
Outputs: HPETEs
Catalyst: arachidonate 5-lipoxygenase (ALOX5)
Followed by: step 18

18.
Inputs: HPETEs
Outputs: lta4
Followed by: step 19, step 23, step 24

19.
Inputs: lta4
Outputs: leukotriene d4
Followed by: step 20, step 21, step 22

20. Complex assembly
Inputs: CysLT1 (CYSLTR1) + leukotriene d4
Outputs: LTD4/CysLT1
Where:
  LTD4/CysLT1 = complex of CysLT1 (CYSLTR1), leukotriene d4

21. Complex assembly
Inputs: CysLT2 (CYSLTR2) + leukotriene d4
Outputs: LTD4/CysLT2
Where:
  LTD4/CysLT2 = complex of leukotriene d4, CysLT2 (CYSLTR2)

22.
Inputs: leukotriene d4
Outputs: lte4

23. Complex assembly
Inputs: CysLT1 (CYSLTR1) + lta4
Outputs: LTA4/CysLT1
Where:
  LTA4/CysLT1 = complex of CysLT1 (CYSLTR1), lta4

24. Complex assembly
Inputs: lta4 + CysLT2 (CYSLTR2)
Outputs: LTA4/CysLT2
Where:
  LTA4/CysLT2 = complex of lta4, CysLT2 (CYSLTR2)

25.
Inputs: arachidonic acid
Outputs: Epoxides
Catalyst: cytochrome p450 epoxygenase (CYP2J2)
Followed by: step 26

26.
Inputs: Epoxides
Outputs: Diols
Catalyst: Epoxide hydrolyase
Where:
  Epoxide hydrolyase = any of epoxide hydrolase 2 (EPHX2), epoxide hydrolase 1 (EPHX1)

Participating genes (23): ALOX5, ALOX5AP, COX2, CYP2J2, CYSLTR1, CYSLTR2, EPHX1, EPHX2, HPGDS, MPO, PLA2G1B, PLCB1, PTGER1, PTGER2, PTGER3, PTGER4, PTGES, PTGFR, PTGIR, PTGIS, PTGS1, TBXA2R, TBXAS1

These steps make up the pathway: eicosanoid metabolism
BioCarta (as imported by the Pathway Interaction Database) eicosanoidpathway

Outcomes:
- vasodilation: positive regulators: Prostaglandin E2/EP4R
- vasodilation: positive regulators: Prostaglandin E2/EP1R
- vasodilation: positive regulators: Prostaglandin E2/EP3R
- vasodilation: positive regulators: Prostaglandin E2/EP2R
- blood coagulation: inhibitors (-): PGI2/IP R
- blood coagulation: positive regulators: Thromboxanes/TB R
- smooth muscle contraction: positive regulators: Prostaglandin F2/FPR
- fever: positive regulators: Prostaglandin E2/EP3R
- fever: positive regulators: Prostaglandin E2/EP4R
- fever: positive regulators: Prostaglandin E2/EP1R
- fever: positive regulators: Prostaglandin E2/EP2R
- sensory perception of pain: positive regulators: Prostaglandin E2/EP4R
- sensory perception of pain: positive regulators: Prostaglandin E2/EP3R
- sensory perception of pain: positive regulators: Prostaglandin E2/EP1R
- sensory perception of pain: positive regulators: Prostaglandin E2/EP2R
- vasoconstriction: positive regulators: Thromboxanes/TB R
- vasoconstriction: inhibitors (-): PGI2/IP R